2-keto glutarate dehydrogenase complex

Organism: Mycoplasma genitalium G37
Source: MgenCyc 16.0

Identifier: PWY_5084
Pathway class: Pathway
